Cyclooxygenase inhibition leading reproductive failure
Adverse outcome pathway 28, AOP-Wiki

Events in order:
1. Molecular initiating event: Inhibition, Cyclooxygenase activity [molecular level]
2. Key event: Reduction, Prostaglandin E2 concentration [tissue level]
3. Key event: N/A, Gap [tissue level]
4. Key event: Reduction, Ca and HCO3 transport to shell gland [tissue level]
5. Key event: Reduction, Eggshell thickness [tissue level]
6. Adverse outcome: N/A, Reproductive failure [individual level]

Causal links:
- Inhibition, Cyclooxygenase activity leads to Reduction, Prostaglandin E2 concentration (adjacent, evidence moderate)
- Reduction, Prostaglandin E2 concentration leads to N/A, Gap (adjacent)
- N/A, Gap leads to Reduction, Ca and HCO3 transport to shell gland (adjacent)
- Reduction, Ca and HCO3 transport to shell gland leads to Reduction, Eggshell thickness (adjacent, evidence moderate)
- Reduction, Eggshell thickness leads to N/A, Reproductive failure (adjacent, evidence high)

Evidence for chemical initiation (Inhibition, Cyclooxygenase activity):
Non-steroidal anti-inflammatory drugs have been specifically designed to inhibit cyclooxygenase active site of PTGS; these mechanisms of inhibition are well characterized (Simmons et al, 2004). NSAIDs interfere with COX site via multiple mechanisms including competitive inhibition (most NSAIDs compete for active site with arachidonic acid) and covalent modification (irreversible acetylation) of COX (e.g., aspirin) (Simmons et al., 2004; Willoughby et al., 2011). NSAIDs display different levels of selectivity for the COX-1 vs. COX-2 isoforms (Simmons et al., 2004). Majority of NSAIDs inhibit both isoforms (with variable levels of selectivity for COX-1 vs. COX-2), but several have been designed to preferentially inhibit COX-2 (Bacchi et al., 2012). Recently, COX-1 specific inhibitors have been developed and their therapeutic potential is being explored (Liedtke et al., 2012). Most extensive evidence regarding chemical initiation of this event comes from the mammalian literature and relates to NSAIDs.
In addition to NSAIDs, common environmental contaminants of diverse chemical structures and uses (e.g., parabens, phthalates, benzophenones) have been postulated to inhibit prostaglandin synthesis via COX inhibition (Kristensen et al., 2011). U.S. EPA’s high throughput screening program (ACToR, epa.gov) indicated COX as a frequent contaminant target - 61% of 143 tested chemicals inhibited COX-1 and 59% of 106 inhibited COX-2 activity. Several chemicals were either similar in potency (e.g., monobutylphthalate) or more potent than NSAIDs (e.g., insecticide emamectin benzoate and industrial intermediary 1-Chloro-4-nitrobenzene were more potent inhibitors of COX2 than NSAID celecoxib, which was specifically designed to inhibit COX-2). Mechanisms of inhibition for these chemicals are not well elucidated.

Overall assessment:
Consider the following criteria (may include references to KE Relationship pages): 1. concordance of dose-response relationships; 2. temporal concordance among the key events and adverse effect; 3. strength, consistency, and specificity of association of adverse effect and initiating event; 4. biological plausibility, coherence, and consistency of the experimental evidence; 5. alternative mechanisms that logically present themselves and the extent to which they may distract from the postulated AOP. It should be noted that alternative mechanisms of action, if supported, require a separate AOP; 6. uncertainties, inconsistencies and data gaps.